CB 1093
Homo sapiens, Comparative Toxicogenomics Database, MeSH C103436

CB 1093 results in decreased expression of protein:
- CCNE1, CDKN1A (PMID 12907249)

CB 1093 results in decreased activity of protein:
- CDK2 (PMID 12907249)

CB 1093 results in increased expression of mRNA:
- CDKN1B (PMID 12907249)

CB 1093 results in decreased phosphorylation of protein:
- RB1 (PMID 12907249)

Interactions in context:
- CB 1093 promotes the reaction [CDKN1B protein binds to CDK2 protein] (PMID 12907249)
- CB 1093 results in decreased expression of and results in decreased phosphorylation of CDK2 protein (PMID 12907249)
- CB 1093 results in increased expression of and results in decreased degradation of CDKN1B protein (PMID 12907249)

Effects on cell and tissue processes:
- CB 1093 inhibits the reaction [Alitretinoin results in increased apoptotic process], in Pancreas, Cell Line, Tumor (PMID 10901377)
- CB 1093 results in decreased cell cycle, in Pancreas, Cell Line, Tumor (PMID 10901377)
- CB 1093 results in decreased cell population proliferation, in Pancreas, Cell Line, Tumor (PMID 10901377)
